calcium phosphate
organism not stated, Comparative Toxicogenomics Database, MeSH C020243

Calcium phosphate results in increased expression of mRNA:
- EGR2 (PMID 12784042)

Interactions in context:
- 8-(N,N-diethylamino)octyl-3,4,5-trimethoxybenzoate inhibits the reaction [calcium phosphate results in increased expression of EGR2 mRNA] (PMID 12784042)
- U 0126 inhibits the reaction [calcium phosphate results in increased expression of EGR2 mRNA] (PMID 12784042)
